Oncogenic GNAS activation and downstream signal transduction
Contract to kill: GNAS mutation. Pratima Raut, et al. Mol Cancer. 2025;24(NA). PMC11887407, F4

Oncogenic GNAS activation and downstream signal transduction. The Gsp oncogene drives tumor progression through persistent activation of cAMP-PKA signaling. It activates the Hippo pathway, leading to tumor differentiation, promotes lipid metabolism via salt-inducible kinases (SIKs), and enhances tumor growth. It drives proliferation via the PKA-ERK1/2-MAPK axis and inflammation by activating the PKA-SRC-STAT3 pathway. It promotes tumorigenesis by inhibiting mitophagy and activating Wnt/β-catenin signaling. GNAS also acts as a tumor suppressor by negatively regulating the Shh signaling pathway. These pathways underscore the diverse roles of GNAS mutations in cancer progression

Possible Homo sapiens genes, matched automatically to the figure's text: CTNNB1, APC, SHH, SMO, LATS1, SRC, SIK1, BNIP3L, SIK2, SIK3, MYC, BIRC5, YAP1, STAT3, GLI1, CCND1
